Pathway figure: Proposed metabolic pathway of L-rhamnose catabolism
Paper: Investigation on L-rhamnose metabolism of Loigolactobacillus coryniformis subsp. coryniformis DSM 20001 and its propionate-containing fermentates. Mensure Elvan Gezer, et al. Appl Environ Microbiol. 2025 Jan;91(1). PMC11784251, F1
Possible Homo sapiens genes, matched automatically to the figure's text: WDTC1, ATP8A2, FUCA1, DHX9, IDH1, IDH2

Caption: Proposed metabolic pathway of L-rhamnose catabolism. (A). L-rhamnose and L-fucose utilization in Loigolactobacillus coryniformis subsp. coryniformis DSM 20001 (GCF_002706425.1) follows the same pathway as described in L. rhamnosus (8). The proposed pathway of cobalamin-dependent 1,2-PD metabolism in L. coryniformis is based on the genome and is analogous to L. reuteri DSM 20016, which partly occurs in a bacterial microcompartment (grey) (16). All the genes specifying the required enzymes were found in the L. coryniformis (DSM 20001) pdu operon (B). Gene clusters encoding proteins related to L-rhamnose, L-fucose and 1,2-PD utilization. Gene abbreviations: rhaM, L-rhamnose mutarotase; fucU, L-fucose mutarotase; rhaA, L-rhamnose isomerase; fucI, L-fucose isomerase; rhaB, rhamnulokinase; fucK, L-fuculose kinase; rhaD, rhamnulose-1-phosphate aldolase; fucA, L-fuculose-1-phosphate aldolase; ldh, L-lactate dehydrogenase; pduC, propanediol/glycerol family dehydratase large subunit; pduD, propanediol/glycerol family dehydratase medium subunit; pduE, diol dehydratase small subunit; pduG, diol dehydratase reactivase subunit alpha; pduH, glycerol dehydratase reactivase beta/small subunit family protein; pduJ, BMC domain-containing protein; pduK, BMC domain-containing protein; pduL, phosphate propanoyltransferase; pduM, PduM family microcompartment protein; pduN, EutN/CcmL family microcompartment protein; pduO, Cob(l)yrinic acid, a,c-diamide adenosyltransferase; pduP, aldehyde dehydrogenase family protein; pduQ, 1-propanol dehydrogenase; pduW, acetate kinase; pduV, EutP/pduV family microcompartment system protein
